Pathway figure: Dexmedetomidine Improves Anxiety-like Behaviors in Sleep-Deprived Mice by Inhibiting the p38/MSK1/NFKB Pathway and Reducing Inflammation and Oxidative Stress
Paper: Dexmedetomidine Improves Anxiety-like Behaviors in Sleep-Deprived Mice by Inhibiting the p38/MSK1/NFκB Pathway and Reducing Inflammation and Oxidative Stress. Jiangjing Li, et al. Brain Sci. 2023 Jul;13(7):1058. PMC10377202, F10
Text mining of the figure suggests these Homo sapiens genes: AIMP2, MAPK1, MAPK3, MAPK11, MAPK12, MAPK13, MAPK14, MAPK8, MAPK9, MAPK10, CRK, GRAP2, AHSA1, POLDIP2, NOS2, ISYNA1, IL18, IL6, TNF

Caption: Mechanism of Dex in relieving anxiety caused by sleep deprivation. In this study, a mouse model of sleep deprivation was established using an interference rod device, which induced anxiety in mice. The mechanism may be related to the activation of the P38/MSK1/NFκB signaling pathway in the damaged cortex of SD mice. At the same time, microglia are significantly activated and central inflammation ensues (the schematic is shown with red arrows). Dexmedetomidine can inhibit the inflammatory response, inhibit the activation of the P38/MSK1/NFκB signaling pathway, and finally alleviate the anxiety-like behavior of SD mice (the schematic is shown with blue lines).
